Reaction: S-adenosyl-L-homocysteine + H(+) + (S)-N-methyltetrahydropapaverine = S-adenosyl-L-methionine + (S)-tetrahydropapaverine
Mass and charge balanced.

The same reaction in each source database:
- Rhea: (S)-tetrahydropapaverine + S-adenosyl-L-methionine = (S)-N-methyltetrahydropapaverine + S-adenosyl-L-homocysteine + H(+)

Names: reticuline N-methyltransferase
EC numbers: 2.1.1.337 (reticuline N-methyltransferase)
Source identifiers: Rhea 51548
MetaNetX MNXR169706
